MNXR197624: reaction in the MetaNetX namespace

Reaction: UDP (MNXM1102128) + curcumin 4'-O-beta-D-gentiotetraside (MNXM1364824) + H(+) (MNXM1) = UDP-alpha-D-glucose (MNXM1364019) + curcumin 4'-O-beta-D-gentiotrioside (MNXM1364799)
Mass and charge balanced.
Compounds:
- UDP (MNXM1102128; chebi:58223), C9H11N2O12P2, charge -3, SMILES O=C1C=CN([C@@H]2O[C@H](COP(=O)([O-])OP(=O)([O-])[O-])[C@@H](O)[C@H]2O)C(=O)N1
- curcumin 4'-O-beta-D-gentiotetraside (MNXM1364824; chebi:145773), C45H60O26, charge 0, SMILES COC1=C(O)C=CC(/C=C/C(=O)CC(=O)/C=C/C2=CC(OC)=C(O[C@@H]3O[C@H](CO[C@@H]4O[C@H](CO[C@@H]5O[C@H](CO[C@@H]6O[C@H](CO)[C@@H](O)[C@H](O)[C@H]6O)[C@@H](O)[C@H](O)[C@H]5O)[C@@H](O)[C@H](O)[C@H]4O)[C@@H](O)[C@H](O)[C@H]3O)C=C2)=C1
- H(+) (MNXM1; mnx:PROTON), H, charge 1, SMILES [H+]
- UDP-alpha-D-glucose (MNXM1364019; chebi:58885), C15H22N2O17P2, charge -2, SMILES O=C1C=CN([C@@H]2O[C@H](COP(=O)([O-])OP(=O)([O-])O[C@H]3O[C@H](CO)[C@@H](O)[C@H](O)[C@H]3O)[C@@H](O)[C@H]2O)C(=O)N1
- curcumin 4'-O-beta-D-gentiotrioside (MNXM1364799; chebi:145772), C39H50O21, charge 0, SMILES COC1=C(O)C=CC(/C=C/C(=O)CC(=O)/C=C/C2=CC(OC)=C(O[C@@H]3O[C@H](CO[C@@H]4O[C@H](CO[C@@H]5O[C@H](CO)[C@@H](O)[C@H](O)[C@H]5O)[C@@H](O)[C@H](O)[C@H]4O)[C@@H](O)[C@H](O)[C@H]3O)C=C2)=C1

The same reaction in each source database:
- ModelSEED rxn44588: UDP-glucose + curcumin 4'-O-beta-D-gentiotrioside = UDP + curcumin 4'-O-beta-D-gentiotetraside
